Pak4 (MGI:MGI:1917834)
Organism: Mus musculus
Type: Gene Ontology causal activity model

Annotated activities:
- Pak4 acts causally upstream of or within obsolete cellular response to organic cyclic compound [direct assay: PMID 23509247]
- Pak4 acts causally upstream of or within dendritic spine development [genetic interaction: PMID 23509247]
- Pak4 has protein kinase activity [direct assay: PMID 23509247]